Fkbp4 (MGI:MGI:95543)
Organism: Mus musculus
Type: Gene Ontology causal activity model

Annotated activities:
- Fkbp4 has ATP binding [direct assay: PMID 8341706]
- Fkbp4 has GTP binding [direct assay: PMID 8341706]
- Fkbp4 has heat shock protein binding [direct assay: PMID 8341706]
- Fkbp4 acts causally upstream of or within androgen receptor signaling pathway [mutant phenotype: PMID 17142810]
- Fkbp4 acts causally upstream of or within reproductive structure development (results in development of seminal vesicle) [mutant phenotype: PMID 17142810]
- Fkbp4 acts causally upstream of or within embryo implantation [mutant phenotype: PMID 17142810]
- Fkbp4 acts causally upstream of or within steroid hormone receptor complex assembly [direct assay: PMID 11751894, PMID 8341706]
- Fkbp4 acts causally upstream of or within protein-containing complex localization [direct assay: PMID 11751894]
- Fkbp4 acts causally upstream of or within reproductive structure development (results in development of penis) [mutant phenotype: PMID 17142810]
- Fkbp4 acts causally upstream of or within prostate gland development (results in development of prostate gland) [mutant phenotype: PMID 17142810]
- Fkbp4 acts causally upstream of or within male sex differentiation [mutant phenotype: PMID 15831525]
- Fkbp4 has nuclear receptor binding; input Nr3c1 [physical interaction: PMID 8341706]
- Fkbp4 has nuclear receptor binding [physical interaction: PMID 7693550]
- Fkbp4 has phosphoprotein binding [direct assay: PMID 8341706]
Other statements:
- Fkbp4 (located in nucleus) [direct assay: PMID 8341706]